Pathway figure: CD4+ T cell activation by antigen presenting cells and the IL-12/STAT4 pathway
Paper: The immunogenetics of primary biliary cirrhosis: A comprehensive review. G.J. Webb, et al. J Autoimmun. 2015 Nov;64:42-52. PMC5014907, F3
Text mining of the figure suggests these Homo sapiens genes: IRF5, SOCS1, TNFAIP3, TNFRSF1A, APC, CD80, CD86, IFNG, CTLA4, CD28, IL7R, LCK, IL12RB1, STAT4, CD4, TYK2, IL12RB2, JAK2, IRF8

Caption: Schematic representation of CD4+ T cell activation by antigen presenting cells and the IL-12/STAT4 pathway. Antigen activates APC through TLR, which in turn produce IL-12 after phosphorylation of IRF5. Antigen is presented to CD4+ T cells by HLA II with co-stimulation via CD80 and 86 to CD28. There is competitive inhibition of this co-stimulation by CTLA4. IL-12 activates a cascade of signaling factors including NFKB and STAT4 to promote the production of Th1-type cytokines including TNFα and IFNγ; the transcription factor IRF8 is involved. IL7R supports lymphocyte development. There is positive feedback from Th1 cytokines to APCs. Red text denotes confirmed risk associations with PBC; blue text putative associations. Arrows denote positive effects; barred lines denote negative effects. APC = antigen-presenting cell; CD = cluster of differentiation; CTLA4 = Cytotoxic T lymphocyte antigen 4; HLA II = human leucocyte antigen class II; IFN-γ = interferon-γ; IFNγR = interferon-γ receptor; IL-12 = interleukin-12; IL-12Rβ1/2 and IL-12 receptor β subunits 1 and 2; IL7R = interleukin-7 receptor; IRF5 and IRF8 = interferon response factors 5 and 8; JAK2 = Janus kinase 2; Lck = lymphocyte-specific protein tyrosine kinase; NFKB = nuclear factor kappa-light-chain-enchancer of activated B cells; PKC = protein kinase C; SOCS1 = suppressor of cytokine signaling 1; STAT4 = signal transducer and activator of transcription 4; TCR = T-cell receptor; TLR = Toll-like receptor; TNFAIP3 = tumor necrosis factor alpha-induced protein 3; TNFRSF1a = Tumor necrosis factor receptor superfamily 1a; TNFα = tumour necrosis factor alpha; TYK2 = Tyrosine kinase 2. (For interpretation of the references to colour in this figure legend, the reader is referred to the web version of this article.)
